Organisms with evidence: Agromyces mediolanus, Bacteroides eggerthii, Bacteroides fragilis, Bacteroides ovatus, Bacteroides thetaiotaomicron, Bacteroides vulgatus, Leifsonia aquatica, Microbacterium barkeri, Microbacterium imperiale, Microbacterium lacticum, Microbacterium liquefaciens, Microbacterium saperdae, Microbacterium testaceum, Prevotella intermedia, Prevotella melaninogenica, Prevotella oralis, Prevotella ruminicola
Source: MetaCyc

Reaction steps:
1. all-trans-undecaprenyl diphosphate + 1,4-dihydroxy-2-naphthoate + H+ => demethylmenaquinol-11 + diphosphate + CO2 (EC 2.5.1.74)
   no enzyme is linked to this step in the database
2. S-adenosyl-L-methionine + demethylmenaquinol-11 => menaquinol-11 + S-adenosyl-L-homocysteine + H+ (EC 2.1.1.163)
   no enzyme is linked to this step in the database

This is the pathway menaquinol-11 biosynthesis

Identifier: PWY-5891
Synonyms: vitamin K2 biosynthesis; menaquinone-11 biosynthesis
Pathway class: Menaquinol Biosynthesis
Part of: superpathway of menaquinol-11 biosynthesis
Expected taxonomic range: Actinobacteria; Bacteroidetes
References: PMID 6127606

Summary:
For more information about this pathway, please see superpathway of menaquinol-11 biosynthesis.
